Identification of multiple disrupted components in a biological pathway
Integrating the multiple dimensions of genomic and epigenomic landscapes of cancer. Raj Chari, et al. Cancer Metastasis Rev. ;29(1):73-93. PMC3415277, F6

Identification of multiple disrupted components in a biological pathway. Integrative analysis identifies more genes affected in the EGFR signaling pathway than a single dimensional analysis alone. In this example, multidimensional profiling data were generated from ten lung adenocarcinomas and their paired noncancerous lung tissue. Analysis of DNA copy number (gene dosage) alterations that affected expression identified seven genes (in green) that are disrupted at ≥30% frequency. However, when alterations in copy number, DNA methylation, sequence mutation, and/or copy-neutral LOH were considered, 17 genes disrupted at ≥30% frequency were identified to be associated with a change in expression, with an additional gene, KRAS, harboring frequent mutation. The 11 additional genes are indicated in red. Genes in gray are not significant in this dataset as they did not meet the frequency criteria

Automatic matches of the figure's words to Homo sapiens gene names (unchecked): EGF, TG, TGFA, MUC1, SHC1, GRB2, KRAS, PLCG1, SOS2, RASSF5, RASSF1, RRAS, MST1, ITPR1, PDK1, AKT2, PRKCA, RAF1, MAP2K1, CASP9, BAD, DUSP4, MAPK1, CCND1, MYC, EGFR, ERBB2
